Organism: Homo sapiens

Regulation collected from pathway and interaction resources:
- AR (Androgen receptor) regulates transcription of [this gene product] [HTRIdb; PMID 20610535]
- DLX5 (Homeobox protein DLX-5) induces transcription of [this gene product] [Pavlidis2021; PMID 18697905]
- FOXO1 (Forkhead box protein O1) represses transcription of [this gene product] [ReMap, TFactS, DoRothEA confidence D; PMID 17254969]

Intercellular roles and location: ecm, extracellular, intracellular, ligand, ligand regulator, secreted

Target: BMPER
Identifier: Q8N8U9
Protein name: BMP-binding endothelial regulator protein